An enzyme

Reaction
  4-deoxy-beta-D-gluc-4-enuronosyl-(1->3)-N-acetyl-D-galactosamine 6-sulfate + H2O = 4-deoxy-beta-D-gluc-4-enuronosyl-(1->3)-N-acetyl-D-galactosamine + sulfate

Reactions in KEGG
  4-Deoxy-beta-D-gluc-4-enuronosyl-(1,3)-N-acetyl-D-galactosamine 6-sulfate + H2O <=> 4-Deoxy-beta-D-gluc-4-enuronosyl-(1,3)-N-acetyl-D-galactosamine + Sulfate (R03518)

Substrates
  4-deoxy-beta-D-gluc-4-enuronosyl-(1,3)-N-acetyl-D-galactosamine 6-sulfate; H2O

Products
  4-deoxy-beta-D-gluc-4-enuronosyl-(1,3)-N-acetyl-D-galactosamine; sulfate

This enzyme is chondro-6-sulfatase.
EC 3.1.6.10
Class: Hydrolases > Acting on ester bonds > Sulfuric-ester hydrolases
Systematic name: 4-deoxy-beta-D-gluc-4-enuronosyl-(1->3)-N-acetyl-D-galactosamine-6-sulfate 6-sulfohydrolase
Also called: 4-deoxy-beta-D-gluc-4-enuronosyl-(1,3)-N-acetyl-D-galactosamine-6-sulfate 6-sulfohydrolase

Comment
  Also acts on the saturated analogue and N-acetyl-D-galactosamine 4,6-disulfate, but not higher oligosaccharides, nor any 4-sulfate

History
  EC 3.1.6.10 created 1972

References
  Yamagata T et al. Purification and properties of bacterial chondroitinases and chondrosulfatases. J Biol Chem 243:1523-35 (1968) PMID:5647268
